RHEA:39563: (2E,23Z,26Z,29Z,32Z,35Z)-octatriacontahexaenoyl-CoA + NADPH + H(+) = (23Z,26Z,29Z,32Z,35Z)-octatriacontapentaenoyl-CoA + NADP(+)

Left side:
- (2E,23Z,26Z,29Z,32Z,35Z)-octatriacontahexaenoyl-CoA [(2E,23Z,26Z,29Z,32Z,35Z)-octatriacontahexaenoyl-CoA(4−)]: CHEBI:76483; formula C59H94N7O17P3S, charge -4; SMILES CC/C=C\C/C=C\C/C=C\C/C=C\C/C=C\CCCCCCCCCCCCCCCCCCC/C=C/C(=O)SCCNC(=O)CCNC(=O)[C@H](O)C(C)(C)COP(=O)([O-])OP(=O)([O-])OC[C@H]1O[C@@H](n2cnc3c(N)ncnc32)[C@H](O)[C@@H]1OP(=O)([O-])[O-]
- NADPH [NADPH(4−)]: CHEBI:57783; formula C21H26N7O17P3, charge -4; SMILES NC(=O)C1=CN([C@@H]2O[C@H](COP(=O)([O-])OP(=O)([O-])OC[C@H]3O[C@@H](n4cnc5c(N)ncnc54)[C@H](OP(=O)([O-])[O-])[C@@H]3O)[C@@H](O)[C@H]2O)C=CC1
- H(+) [hydron]: CHEBI:15378; formula H, charge 1; SMILES [H+]
Right side:
- (23Z,26Z,29Z,32Z,35Z)-octatriacontapentaenoyl-CoA [(23Z,26Z,29Z,32Z,35Z)-octatriacontapentaenoyl-CoA(4−)]: CHEBI:76484; formula C59H96N7O17P3S, charge -4; SMILES CC/C=C\C/C=C\C/C=C\C/C=C\C/C=C\CCCCCCCCCCCCCCCCCCCCCC(=O)SCCNC(=O)CCNC(=O)[C@H](O)C(C)(C)COP(=O)([O-])OP(=O)([O-])OC[C@H]1O[C@@H](n2cnc3c(N)ncnc32)[C@H](O)[C@@H]1OP(=O)([O-])[O-]
- NADP(+) [NADP(3−)]: CHEBI:58349; formula C21H25N7O17P3, charge -3; SMILES NC(=O)c1ccc[n+]([C@@H]2O[C@H](COP(=O)([O-])OP(=O)([O-])OC[C@H]3O[C@@H](n4cnc5c(N)ncnc54)[C@H](OP(=O)([O-])[O-])[C@@H]3O)[C@@H](O)[C@H]2O)c1
Reaction SMILES (left to right): CC/C=C\C/C=C\C/C=C\C/C=C\C/C=C\CCCCCCCCCCCCCCCCCCC/C=C/C(=O)SCCNC(=O)CCNC(=O)[C@H](O)C(C)(C)COP(=O)([O-])OP(=O)([O-])OC[C@H]1O[C@@H](N2C=NC3=C2N=CN=C3N)[C@H](O)[C@@H]1OP(=O)([O-])[O-].NC(=O)C1=CN([C@@H]2O[C@H](COP(=O)([O-])OP(=O)([O-])OC[C@H]3O[C@@H](N4C=NC5=C4N=CN=C5N)[C@H](OP(=O)([O-])[O-])[C@@H]3O)[C@@H](O)[C@H]2O)C=CC1.[H+]>>CC/C=C\C/C=C\C/C=C\C/C=C\C/C=C\CCCCCCCCCCCCCCCCCCCCCC(=O)SCCNC(=O)CCNC(=O)[C@H](O)C(C)(C)COP(=O)([O-])OP(=O)([O-])OC[C@H]1O[C@@H](N2C=NC3=C2N=CN=C3N)[C@H](O)[C@@H]1OP(=O)([O-])[O-].NC(=O)C1=CC=C[N+]([C@@H]2O[C@H](COP(=O)([O-])OP(=O)([O-])OC[C@H]3O[C@@H](N4C=NC5=C4N=CN=C5N)[C@H](OP(=O)([O-])[O-])[C@@H]3O)[C@@H](O)[C@H]2O)=C1
Status: approved, chemically balanced.
Gene Ontology function: GO:0019166 trans-2-enoyl-CoA reductase (NADPH) activity
Specific form of: a very-long-chain 2,3-saturated fatty acyl-CoA + NADP(+) = a very-long-chain (2E)-enoyl-CoA + NADPH + H(+) (RHEA:14473)

Literature: PMID:12482854
